Category: Inner root sheath (IRS) of the hair follicle
Organism: Homo sapiens
Source: UniProt tissue, tissue

Members (4):
1. KRT71, KRT72, KRT73, KRT74